Pathway figure: ACE2 Down-Regulation May Act as a Transient Molecular Disease Causing RAAS Dysregulation and Tissue Damage in the Microcirculatory Environment Among COVID-19 Patients
Paper: ACE2 Down-Regulation May Act as a Transient Molecular Disease Causing RAAS Dysregulation and Tissue Damage in the Microcirculatory Environment Among COVID-19 Patients. Simone Gusmão Ramos, et al. Am J Pathol. 2021 Jul;191(7):1154-1164. PMC8099789, F1
Possible Homo sapiens genes, matched automatically to the figure's text: ACE2, AR, ADAM17, ACE, ATR, PLG

Caption: Schematic representation of the dysregulation in the renin-angiotensin-aldosterone system caused by severe acute respiratory syndrome coronavirus 2 (SARS-CoV-2). Renin converts angiotensinogen into angiotensin I (Ang I). Angiotensin-converting enzyme (ACE) converts Ang I into angiotensin II (Ang II), which binds to its receptors Ang II type 1 receptor (AT1R) and Ang II type 2 receptor (AT2R). Ang II exerts most of its harmful cardiovascular effects through the ACE/Ang II/AT1R axis. Usually, the major part of Ang II is converted by angiotensin-converting enzyme 2 (ACE2) to become Ang 1-7, which activates the Mas receptor signaling pathway with protective effects in the microcirculatory environment. In coronavirus disease 2019, after the attachment of SARS-CoV-2 spike protein to ACE2, its intracellular binding site down-regulates ACE2. Disintegrin and metalloproteinase domain-containing protein 17 (ADAM17), cleaving the ACE2 terminal, also contributes to the negative regulation of ACE2 by spreading it along with the attached virus through bloodstream. The down-regulation of ACE2 culminates in Ang II upregulation, corroborating to a pro-inflammatory milieu. The kallikrein-kinin system is intensively interwoven with the renin-angiotensin-aldosterone system through many pathways with complex reciprocal interaction metabolites, especially des-Arg9 bradykinin (DABK). ACE2 cleaves terminal residue of DABK, resulting in its deactivation. The derangement ACE2/DABK/bradykinin B1 receptor (BKB-1R) axis activation creates a proinflammatory synergistic effect for SARS-CoV-2 in association with ACE/Ang II/AT1R axis activation. The complement system is activated both by the Ang II/ACE2 axis and by recognizing SARS-CoV-2 by pattern recognition receptors (PRRs). The interaction of ACE2 with the coagulation system is indirect and occurs by inhibiting fibrinolysis. In this context, the NF-κB pathway receives stimuli along three different axes: Ang II/AT1R, DABK/BKB-1R, and SARS-CoV-2/PRRs/complement. NF-κB hyperactivation then promotes a positive feedback cycle between cytokine storm, endothelial dysfunction, and tissue damage in the microcirculatory environment. BKB-2R, bradykinin B2 receptor; MasR, Ang 1-7 receptor Mas; PAI-1, plasminogen activator inhibitor-1. Created with BioRender.com.
